# S-(Hydroxymethyl)mycothiol
KEGG compound C18235

Properties:
* Formula: C18H32N2O13S
* Exact mass: 516.1625
* Mol weight: 516.52

Reactions:
* S-(Hydroxymethyl)mycothiol + NAD+ <=> S-Formylmycothiol + NADH + H+ (R09129, EC 1.1.1.306)
* S-(Hydroxymethyl)mycothiol + NAD+ + H2O <=> Formate + Mycothiol + NADH + H+ (R10301, EC 1.1.1.306)
* Formaldehyde + Mycothiol <=> S-(Hydroxymethyl)mycothiol (R10302)

Cross-references:
* PubChem: 103061417
